Pigq (MGI:MGI:1333114)
Organism: Mus musculus
Type: Gene Ontology causal activity model

Annotated activities:
- Pigq acts causally upstream of or within GPI anchor biosynthetic process [PMID 9729469]
Other statements:
- Pigq (contributes to phosphatidylinositol N-acetylglucosaminyltransferase activity) [PMID 9729469]
- Pigq (part of glycosylphosphatidylinositol-N-acetylglucosaminyltransferase (GPI-GnT) complex) [PMID 10373468]
- glycosylphosphatidylinositol-N-acetylglucosaminyltransferase (GPI-GnT) complex